Pathway figure: The Pr/XylR/Pu node and formalization of regulatory interactions
Paper: Transcription factor levels enable metabolic diversification of single cells of environmental bacteria. Raúl Guantes, et al. ISME J. 2016 May;10(5):1122-1133. PMC5029220, F2

Caption: The Pr/XylR/Pu node and formalization of regulatory interactions. (a) Basic interactions between the Pu promoter, its cognate regulator XylR and the global regulators IHF and Crc whose levels are modulated by growth state. (b) Biochemical reactions involved in the upper route of the TOL pathway. We take into account transcription from the Pr and Pu promoters (with rates βR and βU, respectively), translation of the corresponding mRNAs (with rates ρR and ρU), and degradation of the molecular species: mRNAs (with degradation rates δmR and δmU) and proteins (with rates δR and δU). Translational repression of xylR mRNA (mR) by Crc is described by the effective association rate constant μ. We also consider, sketched as double arrows, the activation (mediated by m-xylene) and inactivation reactions of XylR, as well as the binding/unbinding reactions of active XylR (Ra) to the Pu promoter. A detailed description of the model is provided in , and the values of the reaction rates specified in .
